FOXP3: innate immunity interactions
Curated in InnateDB. Organism: Homo sapiens.

- FOXP3 physically associates with IL2 promoter (physical association; FOXP3 DNA, IL2 DNA). chromatin immunoprecipitation assay, T cell, peripheral blood mononuclear cell, PMID 22806628
- FOXP3 physically associates with IL2 promoter (physical association; FOXP3 DNA, IL2 DNA). chromatin immunoprecipitation assay, regulatory T cell, peripheral blood, PMID 23954131
- RORA physically associates with FOXP3 (physical association; FOXP3 DNA). two hybrid, PMID 18354202
- STAT5B physically associates with FOXP3 gene (physical association; FOXP3 DNA). chromatin immunoprecipitation array, CD4-positive, alpha-beta T cell, peripheral blood, PMID 24497979